Regulatory effect of active components chemical components on tumor cells through the immune pathway
Research Progress on the Immunomodulatory Effects by Dang Gui (Radix Angelica sinensis) and Its Active Chemical Components. Tong Li, et al. Molecules. 2026 Apr;31(7). PMC13074647, F9

Regulatory effect of active components chemical components on tumor cells through the immune pathway. Created in BioRender. Li, T. (2026) https://BioRender.com/a92nuq2 (accessed on 24 March 2026). (↑ means increase; ↓ means decrease)
